Camk4 (MGI:MGI:88258)
Organism: Mus musculus
Type: Gene Ontology causal activity model

Annotated activities:
- Camk4 has calcium/calmodulin-dependent protein kinase activity [author statement supported by traceable reference: PMID 10964952]
- Camk4 acts causally upstream of or within positive regulation of protein export from nucleus [direct assay: PMID 11081517]
- Camk4 acts causally upstream of or within neuron-neuron synaptic transmission [mutant phenotype: PMID 10964952]
- Camk4 acts causally upstream of or within protein phosphorylation [direct assay: PMID 11081517]
- Camk4 acts causally upstream of or within positive regulation of DNA-templated transcription [mutant phenotype: PMID 10964952]
- Camk4 acts causally upstream of or within signal transduction [direct assay: PMID 12130539]
- Camk4 acts causally upstream of or within nucleocytoplasmic transport [direct assay: PMID 12130539]
- Camk4 has protein binding; input Kpna2 [physical interaction: PMID 15719015]
Other statements:
- Camk4 (located in cytoplasm) [direct assay: PMID 15719015]
- Camk4 (located in nucleus) [direct assay: PMID 15719015]